NR1H3 (nuclear receptor subfamily 1 group H member 3)
Homo sapiens, PhosphoSitePlus regulatory sites

Protein type: DNA-binding; Motility/polarity/chemotaxis; Nuclear receptor
UniProt: Q13133

Modified sites with a known effect (3):
- S198 phosphorylation: SLPPRASsPPQILPQ | function: protein conformation | process: cell motility, inhibited; transcription, inhibited; transcription, altered | note: CCR7, MARCKS, repression of pro-inflammatory genes; inhibits CCL24 expression | PMID 18250151; 25825525
- K328 sumoylation: YNREDFAkAGLQVEF | domain Hormone_recep | function: molecular association, regulation | process: transcription, inhibited | other binding: DNA (induced) | PMID 17218271
- K434 sumoylation: ALRLQDKkLPPLLSE | function: molecular association, regulation | process: transcription, inhibited | other binding: DNA (induced) | PMID 17218271
